L-asparagine biosynthesis in Escherichia coli O139:H28 (strain E24377A / ETEC)

Class: Amino-acid biosynthesis

Sub-pathway: L-asparagine from L-aspartate (ammonia route)
Step 1 of 1: Aspartate--ammonia ligase, gene asnA (EcE24377A_4260), UniProt A7ZTV5, EC 6.3.1.1
  L-aspartate + NH4(+) + ATP = L-asparagine + AMP + diphosphate + H(+) [RHEA:11372]
  Location: Cytoplasm
  Evidence for the pathway: by sequence model
